Text mining of the figure suggests these Homo sapiens genes: PRKAR1B, PRKAR1A, ADCY3, PRKAR2B, PRKACG, ADCY2, PRKACB, ADCY5, ADCY4, ADCY6, PRKAR2A, ADCY7, ADO, ADCY8, ADCY10, ADCY9, ADCY1, PRKACA, RASA1, TMEM121

Caption: The schematic shows an EC with a process projecting through one of several openings in the IEL and thus closely apposed to the underlying VSMC. The left-hand version shows the location on the plasma membranes of the receptors and channels that we studied directly (or, for the myoendothelial gap junction, inferred from our data). Clearly, other transmembrane receptors, channels and transporters are likely to contribute to the integrated functional response. The right-hand side summarizes the cell signalling mechanisms that from our data we propose link A2A receptor activation on ECs to KATP channel activation on VSMCs. Thus, ADO binds to the A2A receptor on ECs, resulting in cAMP production. cAMP then activates both CNGCs (leading to increased EC Ca2+) and via the myoendothelial gap junction, activates PKA in the VSMC. Ca2+ (or a Ca2+ activated signalling intermediate) also then passes through a myoendothelial gap junction to the VSMC. cAMP activates PKA and, separately, Ca2+ activates the as yet unidentified intermediate: both are required to activate the KATP channel and so cause VSMC relaxation. Prolonged phosphorylation of KATP channels by PKA results in the exclusion of PKA activation from subsequent responses to ADO via A2A receptors (the pre-exposure effect): A2A receptors still activate the CNGC pathway, enabling the Ca2+-dependent component of KATP channel activation to act on the phosphorylated channel to cause VSMC relaxation. AC, adenylate cyclase, ADO, adenosine; EC, endothelial cell; IEL, internal elastic lamina; CNGC, cyclic nucleotide gated channel; PKA, protein kinase A; VSMC, vascular smooth muscle cell.
Paper: Pre-exposure to adenosine, acting via A2A receptors on endothelial cells, alters the protein kinase A dependence of adenosine-induced dilation in skeletal muscle resistance arterioles. Nir Maimon, et al. J Physiol. 2014 Jun 15;592(Pt 12):2575-2590. PMC4080939, F9
Pathway figure: Pre-exposure to adenosine, acting via A2A receptors on endothelial cells, alters the protein kinase A dependence of adenosine-induced dilation in skeletal muscle resistance arterioles
